Reaction: stachyose fructohydrolase
KEGG reaction R03635

## Equation
Stachyose + H2O <=> D-Gal alpha 1->6D-Gal alpha 1->6D-Glucose + D-Fructose

## Compounds
H2O (C00001, H2O)
D-Fructose (C00095, C6H12O6)
Stachyose (C01613, C24H42O21)
D-Gal alpha 1->6D-Gal alpha 1->6D-Glucose (C05404, C18H32O16)

## Substrate-product pairs
D-Fructose / Stachyose (RC00028)
Stachyose / D-Gal alpha 1->6D-Gal alpha 1->6D-Glucose (RC00077)

## Pathways
Galactose metabolism (map00052)
Metabolic pathways (map01100)

## Enzymes
beta-fructofuranosidase (EC 3.2.1.26)

## Orthologs
beta-fructofuranosidase (INV, sacA, K01193): budding yeast SUC2; Arabidopsis ATBETAFRUCT4, FRUCT5, AT1G62660, cwINV4, CWINV5, ATBFRUCT1, CWINV2, cwINV6
beta-fructofuranosidase (CINV, K28898): Arabidopsis A/N-InvD, CINV1, A/N-InvA, A/N-InvF, INVH, A/N-InvC, CINV2, A/N-InvB, INV-E

## Comment
Same as: R06101
